Haecon_GEMv05: Sulfur metabolism
Organism: Haemonchus contortus
7 reactions and 3 genes.

reaction | equation | compartment | EC | gene rule | PMID
3-sulfino-L-alanine:2-oxoglutarate aminotransferase | 3-sulfinoalanine + AKG + H+ => 3-sulfinylpyruvic acid + glutamate | cytosol | 2.6.1.1 | V3C99_016521 | -
MAR03851 | 3-sulfinylpyruvic acid + H2O => H+ + pyruvate + sulfite | cytosol | - | - | -
MAR03866 | 3-sulfinylpyruvic acid + H2O => H+ + pyruvate + sulfite | mitochondria | - | - | -
3'-phospho-5'-adenylyl sulfate 3'-phosphohydrolase | H2O + PAPS => adenylyl sulfate + Pi | cytosol | 3.1.3.7 | V3C99_004985 or V3C99_012859 | 10224133
MAR04188 | 2 H+ + 4 NADPH + PAPS => activated sulphur + 3 H2O + 4 NADP+ + PAP | cytosol | - | - | -
adenosine-3',5'-bisphosphate 3'-phosphohydrolase | H2O + PAP => AMP + Pi | cytosol | 3.1.3.7 | V3C99_004985 or V3C99_012859 | 10224133
MAR04840 | H2O + H2S2O3 => 2 H+ + H2S + sulfate | cytosol | 1.1.1.50 | - | -